UDP-2-acetamido-2-deoxy-ribo-hexuluronate aminotransferase
Rhea reaction RHEA:33583

Enzyme classification: EC 2.6.1.98, UDP-2-acetamido-2-deoxy-ribo-hexuluronate aminotransferase
Equation: UDP-2-acetamido-2-deoxy-alpha-D-ribo-hex-3-uluronate + L-glutamate = UDP-2-acetamido-3-amino-2,3-dideoxy-alpha-D-glucuronate + 2-oxoglutarate
Participants:
- UDP-2-acetamido-2-deoxy-alpha-D-ribo-hex-3-uluronate [UDP-2-acetamido-2-deoxy-α-D-ribo-hex-3-uluronate(3−)]: CHEBI:62250; formula C17H20N3O18P2, charge -3; SMILES CC(=O)N[C@@H]1C(=O)[C@H](O)[C@@H](C(=O)[O-])O[C@@H]1OP(=O)([O-])OP(=O)([O-])OC[C@H]1O[C@@H](n2ccc(=O)[nH]c2=O)[C@H](O)[C@@H]1O
- L-glutamate [L-glutamate(1−)]: CHEBI:29985; formula C5H8NO4, charge -1; SMILES [NH3+][C@@H](CCC(=O)[O-])C(=O)[O-]
- UDP-2-acetamido-3-amino-2,3-dideoxy-alpha-D-glucuronate [UDP-2-acetamido-3-ammonio-2,3-dideoxy-α-D-glucuronate(2−)]: CHEBI:62245; formula C17H24N4O17P2, charge -2; SMILES CC(=O)N[C@H]1[C@@H](OP(=O)([O-])OP(=O)([O-])OC[C@H]2O[C@@H](n3ccc(=O)[nH]c3=O)[C@H](O)[C@@H]2O)O[C@H](C(=O)[O-])[C@@H](O)[C@@H]1[NH3+]
- 2-oxoglutarate [2-oxoglutarate(2−)]: CHEBI:16810; formula C5H4O5, charge -2; SMILES O=C([O-])CCC(=O)C(=O)[O-]
Reaction SMILES (left to right): CC(=O)N[C@@H]1C(=O)[C@H](O)[C@@H](C(=O)[O-])O[C@@H]1OP(=O)([O-])OP(=O)([O-])OC[C@H]1O[C@@H](N2C=CC(=O)NC2=O)[C@H](O)[C@@H]1O.[NH3+][C@@H](CCC(=O)[O-])C(=O)[O-]>>CC(=O)N[C@H]1[C@@H](OP(=O)([O-])OP(=O)([O-])OC[C@H]2O[C@@H](N3C=CC(=O)NC3=O)[C@H](O)[C@@H]2O)O[C@H](C(=O)[O-])[C@@H](O)[C@@H]1[NH3+].O=C([O-])CCC(=O)C(=O)[O-]
Status: approved, chemically balanced.
Cross-references: KEGG R10141; MetaCyc RXN-13596

Enzymes curated in Swiss-Prot (1 proteins, 1 organisms):
- Pseudomonas aeruginosa (strain ATCC 15692 / DSM 22644 / CIP 104116 / JCM 14847 / LMG 12228 / 1C / PRS 101 / PAO1): wbpE, UDP-2-acetamido-2-deoxy-3-oxo-D-glucuronate aminotransferase (Q9HZ76; experimental; PMID:19282284, PMID:19348502)

Literature: PMID:20690587, PMID:19282284, PMID:20604544, PMID:19348502
